MNXR193932: menaquinol oxidase (H(+)-transporting)

Reaction: 8 PMF (MNXM01) [side 1] + 2 menaquinol-9 (MNXM12234) [side 1] + O2 (MNXM735438) [side 1] = 8 PMF (MNXM01) [side 2] + 2 menaquinone-9 (MNXM1368730) [side 1] + 2 H2O (WATER) [side 1]
Mass and charge balanced. Transport between compartments.
Compounds:
- PMF (MNXM01; mnx:PMF), H, charge 1, SMILES [H+]
- menaquinol-9 (MNXM12234; chebi:84541), C56H82O2, charge 0, SMILES CC(C)=CCC/C(C)=C/CC/C(C)=C/CC/C(C)=C/CC/C(C)=C/CC/C(C)=C/CC/C(C)=C/CC/C(C)=C/CC/C(C)=C/CC1=C(C)C(O)=C2C=CC=CC2=C1O
- O2 (MNXM735438; chebi:15379), O2, charge 0, SMILES O=O
- menaquinone-9 (MNXM1368730; chebi:44147), C56H80O2, charge 0, SMILES CC(C)=CCC/C(C)=C/CC/C(C)=C/CC/C(C)=C/CC/C(C)=C/CC/C(C)=C/CC/C(C)=C/CC/C(C)=C/CC/C(C)=C/CC1=C(C)C(=O)C2=C(C=CC=C2)C1=O
- H2O (WATER; mnx:WATER), H2O, charge 0, SMILES [H]O[H]
EC numbers: 7.1.1.5 (menaquinol oxidase (H(+)-transporting))

The same reaction in each source database:
- MetaCyc RXN185E-8: 2 menaquinol-9 [inside] + 8 H+ [inside] + dioxygen [inside] => 2 menaquinone-9 [inside] + 8 H+ [outside] + 2 H2O [inside]
